MNXR132796: reaction in the MetaNetX namespace

Reaction: D-glucopyranose 1-phosphate + aldehydo-N-acetyl-D-glucosamine = beta-D-Glucosyl-1,4-N-acetyl-D-glucosamine + phosphate
Not balanced or not checked.
Compounds:
- D-glucopyranose 1-phosphate (MNXM1364212; chebi:57629), C6H11O9P, charge -2, SMILES O=P([O-])([O-])OC1O[C@H](CO)[C@@H](O)[C@H](O)[C@H]1O
- aldehydo-N-acetyl-D-glucosamine (MNXM728393; chebi:17411), C8H15NO6, charge 0, SMILES CC(=O)N[C@@H](C=O)[C@@H](O)[C@H](O)[C@H](O)CO
- beta-D-Glucosyl-1,4-N-acetyl-D-glucosamine (MNXM167292; sabiorkM:20033)
- phosphate (MNXM9; chebi:43474), HO4P, charge -2, SMILES [H]OP(=O)([O-])[O-]
EC numbers: 2.4.1

The same reaction in each source database:
- SABIO-RK 6572: Phosphate + beta-D-Glucosyl-1,4-N-acetyl-D-glucosamine = N-Acetyl-D-glucosamine + D-Glucose 1-phosphate
